Automatic matches of the figure's words to Homo sapiens gene names (unchecked): CD40, NLRP6, MYD88, NLRP12, NLRP4, IRAK1, NOD2, TRAF6, NLRC3, NLRX1, RELB
Automatic matches of the figure's words to Mus musculus gene names (unchecked): Cd40, Nlrp6, Myd88, Nlrp12, Irak1, Nod2, Traf6, Nlrc3, Nlrx1, Relb

Caption: Nuclear factor κB (NF-κB) exists in the cytoplasm in an inactive form bound by the inhibitor IκB. Proteasome-mediated degradation of IκB is linked to its phosphorylation by the inhibitor of NF-κB kinase (IKK) complex. This complex consists of IKKα, IKKβ, and IKKγ (also known as NEMO; NF-κB essential modulator). Polyubiquitination and degradation of IκB initiated by its phosphorylation results in the release and nuclear translocation of NF-κB to activate various genes for inflammatory chemokines, cytokines, and cell surface proteins. While the canonical pathway is required for rapid response following stimulation, the non-canonical pathway exhibits slower kinetics and is solely dependent on the NF-κB-inducing kinase (NIK) and IKKα, not the trimeric IKK complex. NIK associates with the p100 subunit (NF-κB2) and induces its cleavage to its active form, p52. Tumor necrosis factor (TNF) receptor-associated factor 6 (TRAF6) activates the canonical NF-κB signaling and TNF receptor-associated factor 3 (TRAF3) attenuates the non-canonical NF-κB signaling. NLRP6, NLRP4, NOD2, NLRC3, and NLRX1 have all been reported to suppress canonical NF-κB signaling, while NLRP12 inhibits both canonical and non-canonical NF-κB signaling pathways, the latter through degradation of NIK and the former through inhibition of IκB phosphorylation. NLRX1 and NLRC3 associate with and inhibit TRAF6 and the IKK complex, resulting in the attenuation of canonical NF-κB signaling following Toll-like receptor (TLR) stimulation. NLRP4 also activates the E3 ubiquitin ligase, DTX4, causing ubiquitination of TANK-binding kinase 1 (TBK1), leading to the latter's degradation and reduced type I IFN.
Paper: Holding the inflammatory system in check: NLRs keep it cool. Sushmita Jha, et al. F1000Prime Rep. 2015;7:15. PMC4335796, F1
Pathway figure: NLR-mediated suppression of canonical and non-canonical NFKB signaling
